ATP7 (SGD:S000001499)
GO-CAM causal activity model. Organism: Saccharomyces cerevisiae S288C.

Annotated activities:
- ATP7 acts in proton motive force-driven ATP synthesis [direct assay: PMID 20691145]
Other statements:
- ATP7 (contributes to proton-transporting ATP synthase activity, rotational mechanism) [direct assay: PMID 20691145]
- ATP7 (located in mitochondrion) [high throughput direct assay: PMID 16823961]
- ATP7 (part of proton-transporting ATP synthase complex) [direct assay: PMID 18937496]